References for The Viral Portal Protein 4 (PPP4) Family (TC 1.W.4)

D√ľnn-Kittenplon, D., A. Ashkenazy-Titelman, I. Kalt, J.P. Lellouche, Y. Shav-Tal, and R. Sarid. (2021). The Portal Vertex of KSHV Promotes Docking of Capsids at the Nuclear Pores. Viruses 13:.
Newcomb, W.W., R.M. Juhas, D.R. Thomsen, F.L. Homa, A.D. Burch, S.K. Weller, and J.C. Brown. (2001). The UL6 gene product forms the portal for entry of DNA into the herpes simplex virus capsid. J. Virol. 75: 10923-10932.